Target: PLK1
Organism: Homo sapiens
Identifier: P53350
Protein name: Serine/threonine-protein kinase PLK1

Regulation collected from pathway and interaction resources:
1. AURKA (Aurora kinase A) activates PLK1 [DIP, HPRD, Kinexus, NCI-PID, PhosphoSite, REACH, RLIMS-P, SIGNOR, SPIKE, Sparser, Wang, dbPTM, iPTMnet, phosphoELM; PMID 18615013, 15611664, 10980711, 11854496, 12207013, 15713655, 20603326, 21454580, 21474997, 22281053, 24349352, 25660017, 26012549, 26114094, 26206521, 26919439, 27068477, 27662907, 27721411, 27899378, 28351953, 28591578, 31597699, 32060423, 32284347, 33771996, 33805672, 33898950, 33963314, 34140642, 34197606, 34260926, 34758324, 34759346, 34775484, 18566290, 20633640, 23618492, 23695676, 24338364, 24667170, 25042804, 25871386, 25925375, 27504491, 27908669, 28126323, 28994651, 30414309, 30854428, 30899597, 33280275, 19228686, 18477460, 18669648, 18691976, 19369195]
2. PLK1 (Serine/threonine-protein kinase PLK1) acts on PLK1 [DIP, DOMINO, HINT, IntAct, phosphoELM; PMID 21041660, 23354166, 26192437, 27238966, 14532005, 14592974, 18391401, 19597481, 21472932, 23135290, 23498919, 24223211, 32286328, 34346472, 35029981, 12207013]
3. CCNB1 (G2/mitotic-specific cyclin-B1) activates PLK1 [ACSN, HPRD, SPIKE, Wang; PMID 12124778, 15279786, 15917306, 17303408, 17660363, 18590585, 19652693, 7575488, 11242082, 12524548, 20126263]
4. BORA (Protein aurora borealis) activates PLK1 [BioGRID, HINT, IntAct, REACH, SIGNOR, SPIKE, Sparser, Wang; PMID 27721411, 18615013, 19596235, 32707033, 33961781, 35271311, 26206521, 28126323, 30832234, 19228686]
5. CDK1 (Cyclin-dependent kinase 1) activates PLK1 [ACSN, Cui2007, SIGNOR, Wang; PMID 12124778, 15279786, 15917306, 17303408, 17660363, 18590585, 19652693, 7575488, 26259146]
6. CHEK2 (Serine/threonine-protein kinase Chk2) acts on PLK1 [HINT, HPRD, IntAct, PhosphoPoint, SIGNOR, SPIKE; PMID 12493754, 18948271, 20126263, 10973490, 11901158, 12024051, 12242661, 16189514]
7. FOXM1 (Forkhead box protein M1) activates (majority of sources) or inhibits PLK1 [SPIKE, Wang; PMID 15531365, 15654331, 15689977, 15817462, 16314512, 16809346, 17173139]
8. FOXO1 (Forkhead box protein O1) acts on PLK1 [ACSN; PMID 10783894, 11094066, 11994454, 15668399, 17646672, 20673124]
9. CHEK1 (Serine/threonine-protein kinase Chk1) activates (majority of sources) or inhibits PLK1 [REACH, SIGNOR, Sparser; PMID 29976560, 34197606, 37596441]
10. CHFR (E3 ubiquitin-protein ligase CHFR) inhibits PLK1 [BioGRID, SIGNOR, SPIKE, Wang; PMID 34140642, 17442268, 16647857]
11. MAP3K8 (Mitogen-activated protein kinase kinase kinase 8) activates PLK1 [HPRD, PhosphoSite, RLIMS-P, SIGNOR, iPTMnet, phosphoELM; PMID 19706541, 12207013, 19804365]
12. ATM (Serine-protein kinase ATM) inhibits PLK1 [SIGNOR, SPIKE; PMID 20042274, 12147700]
13. ATR (Serine/threonine-protein kinase ATR) inhibits PLK1 [REACH, SPIKE; PMID 30854428, 12147700]
14. AURKB (Aurora kinase B) activates PLK1 [PhosphoSite, REACH, RLIMS-P, SIGNOR, Sparser, iPTMnet; PMID 25871386, 26206521]
15. BUB1 (Mitotic checkpoint serine/threonine-protein kinase BUB1) activates PLK1 [HPRD, SIGNOR, SPIKE; PMID 16760428, 19228686]
16. E2F4 (Transcription factor E2F4) inhibits PLK1 [ACSN, SPIKE; PMID 15510213, 18319725]
17. KLHL22 (Kelch-like protein 22) inhibits PLK1 [HINT, SIGNOR; PMID 23455478, 24067371]
18. MAPKAPK2 (MAP kinase-activated protein kinase 2) activates PLK1 [Kinexus, PhosphoSite, REACH, RLIMS-P, SIGNOR, Sparser, iPTMnet; PMID 18695677, 29769307]
19. NINL (Ninein-like protein) acts on PLK1 [HPRD, Lit-BM-17, PhosphoSite, Wang; PMID 12852856, 26638075]
20. NUDC (Nuclear migration protein nudC) acts on PLK1 [HPRD, PhosphoSite, SPIKE; PMID 12852857, 16189514]
21. PAK1 (Serine/threonine-protein kinase PAK 1) activates PLK1 [Kinexus, NCI-PID, PhosphoSite, REACH, SIGNOR, Wang, iPTMnet; PMID 18427546, 26779436]
22. PDPK1 (3-phosphoinositide-dependent protein kinase 1) activates PLK1 [REACH, SIGNOR, Sparser; PMID 34079928, 23887393]
23. PLK2 (Serine/threonine-protein kinase PLK2) acts on PLK1 [PhosphoSite, REACH, RLIMS-P, Sparser, iPTMnet; PMID 19706541, 24887096]
24. PPP1R12A (Protein phosphatase 1 regulatory subunit 12A) inhibits PLK1 [REACH, Wang; PMID 18477460, 19734049]
25. STK10 (Serine/threonine-protein kinase 10) acts on PLK1 [HPRD, Kinexus, PhosphoPoint, PhosphoSite, iPTMnet, phosphoELM; PMID 12207013, 15611664]
26. ABL1 (Tyrosine-protein kinase ABL1) activates PLK1 [PhosphoSite, SIGNOR, iPTMnet; PMID 27899378]
27. CEP76 (Centrosomal protein of 76 kDa) inhibits PLK1 [SIGNOR, Wang; PMID 27065329]
28. CUL3+RBX1+SKP1 complex inhibits PLK1 [SIGNOR; PMID 23455478]
29. DCTN6 (Dynactin subunit 6) activates PLK1 [SIGNOR; PMID 23455152]
30. ECT2 (Protein ECT2) activates PLK1 [HPRD, Wang; PMID 16247472]
31. FMNL2 (Formin-like protein 2) activates PLK1 [SIGNOR; PMID 19386263]
32. HASPIN (Serine/threonine-protein kinase haspin) activates PLK1 [PhosphoNetworks, SIGNOR, Wang; PMID 24413556]
33. INCENP (Inner centromere protein) activates PLK1 [SPIKE; PMID 19228686]
34. MCM10+MCM2+MCM3+MCM4+MCM5+MCM6+MCM7 complex activates PLK1 [SPIKE; PMID 18309293]
35. NEK9 (Serine/threonine-protein kinase Nek9) activates PLK1 [IntAct, Lit-BM-17, PhosphoNetworks, Wang; PMID 21642957]
36. NFYA+NFYB+NFYC complex activates PLK1 [SPIKE; PMID 17289878]
37. PIM1 (Serine/threonine-protein kinase pim-1) inhibits PLK1 [REACH, SIGNOR, Sparser; PMID 24771642]
38. PKMYT1 (Membrane-associated tyrosine- and threonine-specific cdc2-inhibitory kinase) acts on PLK1 [HPRD, PhosphoPoint, SIGNOR; PMID 12738781]
39. PPP2CA (Serine/threonine-protein phosphatase 2A catalytic subunit alpha isoform) acts on PLK1 [DEPOD; PMID 9344838]
40. PPP2CB (Serine/threonine-protein phosphatase 2A catalytic subunit beta isoform) acts on PLK1 [DEPOD; PMID 9344838]
41. PPP4C (Serine/threonine-protein phosphatase 4 catalytic subunit) inhibits PLK1 [SIGNOR; PMID 35546066]
42. PRKDC (DNA-dependent protein kinase catalytic subunit) activates PLK1 [SIGNOR; PMID 25925375]
43. SLK (STE20-like serine/threonine-protein kinase) activates PLK1 [REACH, RLIMS-P, Wang; PMID 27662907]
44. STUB1 (E3 ubiquitin-protein ligase CHIP) inhibits PLK1 [SIGNOR; PMID 27390342]
45. VRK2 (Serine/threonine-protein kinase VRK2) acts on PLK1 [PhosphoSite, REACH, Sparser; PMID 34140642]
46. WAC (WW domain-containing adapter protein with coiled-coil) activates PLK1 [SIGNOR; PMID 30021153]
47. Signalling regulators without a cited paper, each activates PLK1: CCNA1, CCNB2, CCNB3, FOXO3 [Wang]; EIF2AK2 [PhosphoNetworks, Wang]
48. Signalling regulators without a cited paper, each inhibits PLK1: CDKN2A, KIF20A, PPP1CB [Wang]; PPP2CA+PPP2CB+PPP2R1A+PPP2R1B+PPP2R5A+PPP2R5B+PPP2R5C+PPP2R5D+PPP2R5E+SGO1 [KEGG-MEDICUS]
49. Signalling regulators without a cited paper, each acts on PLK1: PRKG2 [iPTMnet]
50. TP53 (Cellular tumor antigen p53) represses transcription of PLK1 [ExTRI, GEREDB, NTNU.Curated, RegNetwork, TFactS, TRED, TRRUST, DoRothEA confidence A; PMID 15016801, 15024021, 16369493, 17172872, 17981789, 19713933, 20962589, 22184120, 22405092, 23474762, 23948487, 24076372]
51. E2F4 (Transcription factor E2F4) represses transcription of PLK1 [DoRothEA-A, ENCODE-proximal, ExTRI, HTRIdb, NTNU.Curated, PAZAR, ReMap, RegNetwork, TRED, TRRUST, DoRothEA confidence A; PMID 15105433, 17531812, 17981789]
52. FOXM1 (Forkhead box protein M1) induces transcription of PLK1 [ARACNe-GTEx, ExTRI, GEREDB, NTNU.Curated, TFe, DoRothEA confidence A; PMID 19276163, 20379221, 23037713]
53. E2F1 (Transcription factor E2F1) induces transcription of PLK1 [ARACNe-GTEx, ExTRI, NTNU.Curated, TFactS, TRRUST, DoRothEA confidence A; PMID 18439978, 24076372]
54. E2F3 (Transcription factor E2F3) induces transcription of PLK1 [TFactS, TRRUST, DoRothEA confidence A; PMID 16909110, 18439978]
55. NFKB1 complex induces transcription of PLK1 [ExTRI, NTNU.Curated; PMID 17452529, 21610149]
56. NFKB1+NFKB2 complex induces transcription of PLK1 [ExTRI, NTNU.Curated; PMID 17452529, 21610149]
57. NFKB1+REL complex induces transcription of PLK1 [ExTRI, NTNU.Curated; PMID 17452529, 21610149]
58. NFKB1+RELA complex induces transcription of PLK1 [ExTRI, NTNU.Curated; PMID 17452529, 21610149]
59. NFKB1+RELB complex induces transcription of PLK1 [ExTRI, NTNU.Curated; PMID 17452529, 21610149]
60. NFKB2 complex induces transcription of PLK1 [ExTRI, NTNU.Curated; PMID 17452529, 21610149]
61. NFKB2+REL complex induces transcription of PLK1 [ExTRI, NTNU.Curated; PMID 17452529, 21610149]
62. NFKB2+RELA complex induces transcription of PLK1 [ExTRI, NTNU.Curated; PMID 17452529, 21610149]
63. NFKB2+RELB complex induces transcription of PLK1 [ExTRI, NTNU.Curated; PMID 17452529, 21610149]
64. REL complex induces transcription of PLK1 [ExTRI, NTNU.Curated; PMID 17452529, 21610149]
65. RELA complex induces transcription of PLK1 [ExTRI, NTNU.Curated; PMID 17452529, 21610149]
66. RELA+RELB complex induces transcription of PLK1 [ExTRI, NTNU.Curated; PMID 17452529, 21610149]
67. RELB complex induces transcription of PLK1 [ExTRI, NTNU.Curated; PMID 17452529, 21610149]
68. REL+RELA complex induces transcription of PLK1 [ExTRI, NTNU.Curated; PMID 17452529, 21610149]
69. REL+RELB complex induces transcription of PLK1 [ExTRI, NTNU.Curated; PMID 17452529, 21610149]
70. E2F2 (Transcription factor E2F2) induces transcription of PLK1 [ARACNe-GTEx, TFactS, DoRothEA confidence A; PMID 18439978]
71. MYBL2 (Myb-related protein B) induces transcription of PLK1 [ExTRI, NTNU.Curated; PMID 22513242]
72. NFYA (Nuclear transcription factor Y subunit alpha) represses transcription of PLK1 [ExTRI, NTNU.Curated; PMID 24407240]
73. RELA (Transcription factor p65) induces transcription of PLK1 [ExTRI, NTNU.Curated; PMID 21610149]
74. STAT3 (Signal transducer and activator of transcription 3) induces transcription of PLK1 [ExTRI, NTNU.Curated, Pavlidis2021, SIGNOR; PMID 22108192]
75. TP73 (Tumor protein p73) represses transcription of PLK1 [ExTRI, NTNU.Curated; PMID 23948487]
76. ZNF143 (Zinc finger protein 143) induces transcription of PLK1 [ExTRI, NTNU.Curated; PMID 20860770]
77. hsa-miR-100 targets the mRNA of PLK1 [miR2Disease, miRTarBase, miRecords, ncRDeathDB; PMID 19739117, 22120675, 22249248, 23151088, 23842624]
78. hsa-miR-100* targets the mRNA of PLK1 [ncRDeathDB; PMID 22120675, 23842624]
79. hsa-miR-10b* targets the mRNA of PLK1 [miRTarBase; PMID 23125021]
80. hsa-miR-1224-3p targets the mRNA of PLK1 [miRTarBase; PMID 33976745]
81. hsa-miR-122a;hsa-miR-122 targets the mRNA of PLK1 [miRTarBase; PMID 32700753]
82. hsa-miR-143 targets the mRNA of PLK1 [ncRDeathDB; PMID 21693658]
83. hsa-miR-143* targets the mRNA of PLK1 [ncRDeathDB; PMID 21693658]
84. hsa-miR-296 targets the mRNA of PLK1 [miRTarBase; PMID 26549165]
85. hsa-miR-593-5p targets the mRNA of PLK1 [miRTarBase; PMID 21170987]
86. 11364421 inhibits PLK1 [SIGNOR; PMID 22037378]
87. Small molecules without a cited paper, each acts on PLK1: 42890, 60700 [CancerDrugsDB]
88. Phosphorylation at Ser49 by PAK1 [KEA, NCI-PID, PhosphoSite, REACH, SIGNOR; PMID 18427546, 26779436]
89. Phosphorylation at Ser87 by NINL [KEA; PMID 12852856]
90. Dephosphorylation at Ser137 by PPP4C [SIGNOR; PMID 35546066]
91. Phosphorylation at Ser137 by PLK2 [PhosphoSite, REACH, RLIMS-P, Sparser; PMID 19706541, 24887096]; CHEK1 [PhosphoSite, REACH, SIGNOR; PMID 34197606]; MAP3K8 [PhosphoSite, RLIMS-P, phosphoELM; PMID 19804365]
92. Phosphorylation at Thr210 by AURKA [HPRD, KEA, NCI-PID, PhosphoSite, REACH, RLIMS-P, SIGNOR, Sparser, dbPTM, phosphoELM; PMID 15611664, 18566290, 18615013, 20633640, 23618492, 23695676, 24338364, 24667170, 25042804, 25871386, 25925375, 26114094, 26206521, 27504491, 27721411, 27908669, 28126323, 28994651, 30414309, 30854428, 30899597, 33280275, 34759346, 12207013, 18477460, 18669648, 18691976, 19369195]; PLK1 [KEA, REACH, RLIMS-P, Sparser; PMID 12207013, 19706760, 24785407, 25925375, 27568005]; STK10 [HPRD, KEA, PhosphoSite, phosphoELM; PMID 12207013, 15611664]; CHEK1 [PhosphoSite, REACH, SIGNOR, Sparser; PMID 29976560, 34197606]; AURKB [PhosphoSite, REACH, RLIMS-P, SIGNOR, Sparser; PMID 25871386, 26206521]; PIM1 [REACH, SIGNOR, Sparser; PMID 24771642]; MAP3K8 [HPRD, PhosphoSite, SIGNOR, phosphoELM; PMID 12207013]; VRK2 [PhosphoSite, REACH, Sparser; PMID 34140642]
93. Phosphorylation at Tyr217 by ABL1 [PhosphoSite]
94. Phosphorylation at Ser326 by MAPKAPK2 [KEA, PhosphoSite, REACH, RLIMS-P, SIGNOR, Sparser; PMID 18695677, 29769307]; NUDC [KEA; PMID 12852857]
95. Phosphorylation at Ser383 by MAPKAPK2 [KEA, PhosphoSite; PMID 18695677]
96. Phosphorylation at Tyr425 by ABL1 [PhosphoSite, SIGNOR; PMID 27899378]
97. Phosphorylation at Tyr445 by ABL1 [PhosphoSite]
98. Monoubiquitination at Lys492 by SKP1 [SIGNOR; PMID 23455478]; RBX1 [SIGNOR; PMID 23455478]; CUL3 [SIGNOR; PMID 23455478]
99. Phosphorylation at Ser529 by CHEK1 [SIGNOR; PMID 37596441]
100. Phosphorylation at Thr539 by CHEK1 [SIGNOR; PMID 37596441]
101. Binding partners, no direction known: APP [HINT, InnateDB; PMID 21244100, 21832049]; BIRC6 [HINT, HPRD, IntAct, SPIKE; PMID 18329369, 26496610]; ERCC4 [HINT, IntAct, SPIKE; PMID 19596235, 32707033, 33961781]; FZR1 [HINT, LMPID; PMID 21700221, 23972993, 14734534]; MAVS [HINT, InnateDB; PMID 19546225, 30267576, 33961781]; OFD1 [InnateDB, IntAct, Lit-BM-17, Wang; PMID 21988832, 26638075]; PHC2 [InnateDB, Lit-BM-17; PMID 21988832]; SLX4 [HINT, IntAct, Lit-BM-17, SPIKE; PMID 19596235, 25852190, 32707033, 22902628]; TANK [HINT, InnateDB, IntAct, Lit-BM-17; PMID 20484576, 33961781, 21988832]

Intercellular roles and location: intracellular, receptor